Pathway figure: ApoE Isoform Specific Effects in AD
Paper: Using human induced pluripotent stem cells (hiPSCs) to investigate the mechanisms by which Apolipoprotein E (APOE) contributes to Alzheimer’s disease (AD) risk. Sreedevi Raman, et al. Neurobiol Dis. ;138:104788-104788. PMC7098264, F1
Candidate Homo sapiens genes, from OCR of the figure and alias matching: ABCA1, APOE, LDLR, LRP1, VLDLR

Caption: Amyloid-β (Aβ) is produced primarily by neurons in the brain (①) where it interacts with lipidated ApoE secreted by microglia and astrocytes (②) in an isoform specific manner. ApoE4 promotes the oligomerization and aggregation of Aβ (③) and the subsequent deposition of plaques (④) in vivo. Cell surface low-density lipoprotein receptor (LDLR), LDLR-related protein 1 (LRP1) and heparan sulfate proteoglycan (HSPG) receptors mediate the endocytosis of Aβ by astrocytes and microglia. In addition to promoting the production and aggregation of Aβ, ApoE4 impairs Aβ clearance by reducing cellular uptake and transport across the blood brain barrier in vivo (⑤). ApoE2 overexpression enhances the proteolytic degradation of Aβ by insulin-degrading enzyme (IDE) and neprilysin produced by microglia and astrocytes (⑥). The enhanced proteolysis of neuronal ApoE4 by a chymotrypsin-like serine protease produces neurotoxic fragments (⑦). ApoE4-astrocytes exhibit reduced synaptic pruning capacity triggering the synaptic accumulation of the complement-component 1q (C1q) protein, possibly inducing complement pathway mediated neurodegeneration in vivo (⑧). ApoE4 expression also elicits a prolonged increase in pro-inflammatory cytokine secretion by astrocytes and microglia leading to chronic neuroinflammation and neurodegeneration (⑨). ApoE isoform specific roles in these processes are indicated. Figure was generated with the assistance of Biorender.
